NR4A2
Type: protein
Organism: Homo sapiens
Identifier: P43354
Protein name: Nuclear receptor subfamily 4 group A member 2

Curated causal relations that act on it:
- RXRB (Retinoic acid receptor RXR-beta) up-regulates NR4A2 by binding.
  Evidence (PMID 9636132; Homo sapiens, neuron): The recent discovery that the nuclear transcription factor, nurr1, in heterodimeric tandem with rxr, is unequivocally necessary for the expression of dopaminergic neurons
- MAPK1 (Mitogen-activated protein kinase 1) up-regulates NR4A2 by phosphorylation at Ser126 (SVYYKPSsPPTPTTP), Thr132 (SSPPTPTtPGFQVQH).
  Evidence (PMID 17681692; Homo sapiens, neuron, brain): We have shown that erk2 is a kinase to phosphorylate nurr1 on multiple sites. S126 and t132, which are located near af1 core of nurr1, are dominant sites phosphorylated by erk2. reporter gene assays show that nurr1delta124-133/t185a, an erk2 phospho-site mutant form, could not further increase its transcriptional activity on th promoter, suggesting that nurr1 phosphorylation by erk2 may regulate its transcriptional activity on th promoter.
- MAPK7 (Mitogen-activated protein kinase 7) up-regulates the activity of NR4A2 by phosphorylation.
  Evidence (PMID 17020917; Homo sapiens): Activation of MEK, which in turns activates ERK5, does enhance the ERK5 induced nurr1 activity, while no increase is observed in the presence of a dn MEK5 or of the unphosphorylated ERK5 AEF, in which amino acids phosphorylated by MEK5 are mutated. The A/B domain of nurr1 is highly phosphorylated in the presence of ERK5 and mutations of two amino acids in this same domain decrease significantly the ERK5 mediated nurr1 transcriptional response. These data would suggest once again that the basal activity of ERK5 is responsible for the phosphorylation of nurr1. As shown in XREF_FIG, nurr1 A/B domain was significantly phosphorylated by ERK5, while the GST protein alone was not a substrate for this kinase.
- NR3C1 (Glucocorticoid receptor) represses the expression of NR4A2 by transcriptional regulation (indirect).
  Evidence (PMID 15591535; Homo sapiens): We now show that the other nur factors, nurr1 and nor-1, are also subject to antagonism by gr and that this transrepression appears to involve direct protein-protein interactions between the dbds of gr and nur factors.
- SATB2 (DNA-binding protein SATB2) down-regulates the quantity of NR4A2 by transcriptional regulation.
  Evidence (PMID 31666685; Homo sapiens): Satb2 represses the transcription of Nr4a2. The misexpression of Nr4a2 together with Ctip2 induces expression of SubC-specific genes in wild-type Rsp, and simultaneous knockdown of these two genes in Rsp Satb2-mutant cells prevents their fate transition to SubC identity. Thus, Satb2 serves as a determinant gene in the Rsp regionalization by repressing Nr4a2 and Ctip2 during cortical development